granzyme a mediated apoptosis pathway

Organism: Homo sapiens
Source: BioCarta (as imported by the Pathway Interaction Database) setpathway

Outcomes:
- DNA fragmentation during apoptosis: activators (+): non-metastatic cells 1 (NME1)
- DNA fragmentation during apoptosis: activators (+): DFFB
- regulation of transcription: activators (+): SET
- regulation of transcription: activators (+): pp32 (ANP32A)
- regulation of transcription: activators (+): Ape1 (APEX1)
- DNA repair: activators (+): Ape1 (APEX1)
- DNA repair: activators (+): SET
- DNA repair: activators (+): pp32 (ANP32A)
- degradation: activators (+): Caspase 3 (active) (CASP3)

Steps (the source gives no order; links and order are inferred where one step's product is used by another):

Step 1. Transport
Equation: cytotoxic t lymphocyte serine protease (GZMA) [extracellular region] + ccpii (GZMB) [extracellular region] => ccpii (GZMB) [cytoplasm] + cytotoxic t lymphocyte serine protease (GZMA) [cytoplasm]
Catalyst: Perforin (PRF1)
Next: step 5, step 2

Step 2. Transport
Equation: SET/NME1/HMG2/Ape1/pp32 [cytoplasm] => SET/NME1/HMG2/Ape1/pp32 [nucleus]
Catalyst: cytotoxic t lymphocyte serine protease (GZMA) [cytoplasm]
Where:
  SET/NME1/HMG2/Ape1/pp32 = complex of HMG2 (HMGB2), SET, Ape1 (APEX1), pp32 (ANP32A), non-metastatic cells 1 (NME1)
Next: step 3

Step 3. Complex assembly
Equation: SET/NME1/HMG2/Ape1/pp32 => Ape1 (APEX1) + HMG2 (HMGB2) + SET + non-metastatic cells 1 (NME1) + pp32 (ANP32A)
Takes place in: nucleus
Next: step 4, regulation of transcription, DNA fragmentation during apoptosis, DNA repair

Step 4. Gene expression
Activators (+): histone acetyltransferase (CREBBP) [nucleus]
Inhibitors (-): SET [nucleus]

Step 5.
Equation: Caspase 3 (CASP3) => Caspase 3 (active) (CASP3)
Catalyst: ccpii (GZMB) [cytoplasm]
Next: degradation

Step 6. Transport
Equation: DFFB [cytoplasm] => DFFB [nucleus]
Next: DNA fragmentation during apoptosis

Genes (11): ANP32A, APEX1, CASP3, CREBBP, DFFB, GZMA, GZMB, HMGB2, NME1, PRF1, SET